Nona-2,6-dienal
KEGG compound C08499
Also called: (2E,6Z)-2,6-Nonadienal

Properties
  Formula: C9H14O
  Exact mass: 138.1045
  Mol weight: 138.21

Classification
  Lipids > FA  Fatty acyls > FA06 Fatty aldehydes

Cross-references
  CAS: 557-48-2
  PubChem: 10692
  LIPIDMAPS: LMFA06000117
  KNApSAcK: C00001317
  NIKKAJI: J59.348F
